methanol oxidation to carbon dioxide

6 reactions in ModelSEED biochemistry, ordered through shared intermediates.

1. methanol:NAD+ oxidoreductase (rxn00430): NAD + Methanol <=> NADH + Formaldehyde + H+. EC 1.1.1.244
2. Formaldehyde:NAD+ oxidoreductase (rxn00429): H2O + NAD + Formaldehyde => NADH + Formate + 2 H+. EC 1.2.1.46; dG'0 -9.8 +/- 0.5 kcal/mol (eQuilibrator)
3. formate:acceptor oxidoreductase (rxn26046): Formate + H+ + Acceptor <=> CO2 + Donor-H2. EC 1.1.99.33, 1.17.99.7
4. S-(hydroxymethyl)mycothiol:NAD+ oxidoreductase (rxn15991): NAD + S-(Hydroxymethyl)mycothiol <=> NADH + H+ + S-Formylmycothiol. EC 1.1.1.306; dG'0 2.8 +/- 0.7 kcal/mol (eQuilibrator)
5. RXN1G-129.c (rxn26555): H2O + S-Formylmycothiol => Formate + H+ + Mycothiol. dG'0 -9.9 +/- 0.6 kcal/mol (eQuilibrator)
6. RXN-6581.c (rxn24178): Formaldehyde + Mycothiol => S-(Hydroxymethyl)mycothiol. dG'0 -2.7 +/- 0.6 kcal/mol (eQuilibrator)

Classes: Alcohol Degradation; Detoxification; Degradation/Utilization/Assimilation

Contains: formaldehyde oxidation III (mycothiol-dependent); formaldehyde oxidation IV (thiol-independent); methanol oxidation to formaldehyde II